alpha-meroacyl-1-AMP (cpd16906) in ModelSEED biochemistry

formula C64H115N5O8P, charge -1, mass 1112.0

Formed in:
- AMP + 2 H+ + alpha-meroacyl-1-ACP-2-cyclopropane-rings <=> ACP + alpha-meroacyl-1-AMP (rxn13462)
Consumed in:
- H2O + carboxy hexacosanoyl-CoA + alpha-meroacyl-1-AMP <=> CoA + CO2 + AMP + alpha-meroacyl-1-mycolate (rxn13507)